# Nr3c1 (nuclear receptor subfamily 3, group C, member 1)

Organism: Rattus norvegicus
Source: PhosphoSitePlus regulatory sites

Modified sites with a known effect (9):
- S155 phosphorylation: ANLNRSTsVPENPKS | domain GCR | function: intracellular localization | process: transcription, induced | PMID 23878391
- T171 phosphorylation: TSATGCAtPTEKEFP | domain GCR | process: transcription, inhibited | PMID 9603939
- S224 phosphorylation: DLEFSAGsPSKDTNE | domain GCR | function: intracellular localization | PMID 25330740
- S232 phosphorylation: PSKDTNEsPWRSDLL | domain GCR | function: activity, induced; intracellular localization | process: transcription, altered | note: induces hormone-dependent recruitment of GR to promoters (of tat, sult and gliz genes) | PMID 18304804; 25330740
- S246 phosphorylation: LIDENLLsPLAGEDD | domain GCR | function: activity, induced; activity, inhibited | process: transcription, induced; transcription, altered | note: modulates sumoylation at K297 and K313; Inhibitory of GR mediated transcription by JNK was weak consistent with earlier data that the inhibitory effect of JNK is atributable to S246 phosphorylation, which is not present in the GR525-795 construct. ; induces hormone-dependent recruitment of GR to promoters (of tat, sult and gliz genes) | PMID 11139390; 15292225; 18304804; 18337589; 9482836
- S287 phosphorylation: TGDTILSsPSSVALP | domain GCR | function: intracellular localization | process: transcription, induced | PMID 23878391
- K297 sumoylation: SVALPQVkTEKDDFI | domain GCR | process: transcription, inhibited | PMID 14663148
- K313 sumoylation: LCTPGVIkQEKLGPV | domain GCR | process: transcription, inhibited | PMID 14663148
- K721 sumoylation: ELGKAIVkREGNSSQ | domain Hormone_recep | process: transcription, induced | PMID 23508108

Protein type: DNA-binding; Mitochondrial; Nuclear receptor; Transcription factor
UniProt: P06536
